dl-Camphor, l-menthol and methyl salicylate
KEGG drug D08718
Also called: Mirusart (TN)

## Properties
Component: dl-Camphor, l-Menthol, Methyl salicylate

## Efficacy
Analgesic, Anti-inflammatory

## Classification
Therapeutic category of drugs in Japan > 2  Agents affecting individual organs > 26  Epidermides > 264  Analgesics, anti-itchings, astringents, anti-inflammatory agents > 2649  Others

## Comment
Therapeutic category: 2649
Product: D08718<JP>

## Cross-references
PubChem: 96025401
